RHEA:55888: [aequorin]--dioxetanone = excited state-[aequorin] + CO2

Left side:
- [aequorin]--dioxetanone: GENERIC:14806; reactive part Ca(2+) (CHEBI:29108, position A); reactive part Ca(2+) (CHEBI:29108, position B); reactive part Ca(2+) (CHEBI:29108, position C); reactive part an L-alpha amino acid residue (CHEBI:83228); reactive part coelenterazine dioxetanone (CHEBI:139324)
Right side:
- excited state-[aequorin]: GENERIC:14805; reactive part Ca(2+) (CHEBI:29108, position A); reactive part Ca(2+) (CHEBI:29108, position B); reactive part Ca(2+) (CHEBI:29108, position C); reactive part coelenteramide (CHEBI:41487); reactive part an L-alpha amino acid residue (CHEBI:83228)
- CO2 [carbon dioxide]: CHEBI:16526; formula CO2, charge 0; SMILES O=C=O
Reaction SMILES (left to right): [Ca+2].[Ca+2].[Ca+2].*N[C@@H](*)C(*)=O.O=C1OOC1(CC1=CC=C(O)C=C1)NC1=C(CC2=CC=CC=C2)N=C(C2=CC=C(O)C=C2)C=N1>>[Ca+2].[Ca+2].[Ca+2].O=C(CC1=CC=C(O)C=C1)NC1=C(CC2=CC=CC=C2)N=C(C2=CC=C(O)C=C2)C=N1.*N[C@@H](*)C(*)=O.O=C=O
Status: approved, chemically balanced.
Cross-references: MetaCyc RXN-18862

Literature: PMID:3858813, PMID:4151620, PMID:10830969, PMID:15689515
